Relations between molecules in a Homo sapiens pathway from PathBank.
Pathway Commons derived these pairs by rule from the database's reactions. Any PMIDs belong to those reactions, and may not test the pair.

AGPAT1 catalyses a step that precedes the step catalysed by CDS1 [PMID 3718705, 9115637, 9212163, 9407135, 9461603, 15367102 and 8 more]; PLD2 [PMID 3135804, 11182251]; PLPP1.
CDS1 catalyses a step that precedes the step catalysed by CDIPT [PMID 2425833, 3718705, 8110188, 9115637, 9407135].
CHKA catalyses a step that precedes the step catalysed by CHAT; PCYT1A [PMID 7918629, 9593753, 17007874, 19915674].
DGKA catalyses a step that precedes the step catalysed by PLD2 [PMID 3135804, 11182251]; PLPP1.
GDE1 catalyses a step that precedes the step catalysed by CHAT, CHKA, GPD1.
GPAM catalyses a step that precedes the step catalysed by AGPAT1.
GPD2 catalyses a step that precedes the step catalysed by GPAM.
Each of LYPLA1, PCYT1A catalyses a step that precedes the step catalysed by GDE1.
PHOSPHO1 catalyses a step that precedes the step catalysed by CHAT [PMID 1339386, 10861222, 15175005].
Each of PLA2G2D, PLA2G4B catalyses a step that precedes the step catalysed by LYPLA1, PLA2G15.
PLPP1 catalyses a step that precedes the step catalysed by DGKA.
PTPMT1 catalyses a step that precedes the step catalysed by CRLS1 [PMID 16457353, 16547353, 16678169, 21641550].
Each of Glycerylphosphorylethanolamine, CDP-choline is consumed under control of GDE1.
choline is consumed under control of CHAT [PMID 1339386, 10861222].
water is consumed under control of PLPP1.
palmitoyl-CoA is consumed under control of AGPAT1, GPAM.
1-palmitoyl-sn-glycerol 3-phosphate is consumed under control of AGPAT1.
sn-glycerol 3-phosphate is consumed under control of GPAM, GPD2.
Each of dihydroxyacetone phosphate, NADH is consumed under control of GPD1.
1,4-benzoquinone is consumed under control of GPD2.
CDP-diacylglycerol is consumed under control of CDIPT [PMID 8110188, 9407135]; PGS1.
phosphocholine is consumed under control of CHKA, PCYT1A, PHOSPHO1.
DG(16:0/16:0/0:0) is consumed under control of DGKA.
1-(3-sn-phosphatidyl)-sn-glycerol 3-phosphate is consumed under control of PTPMT1 [PMID 21641550].
Each of 1-hexadecanoyl-sn-glycero-3-phosphocholine, 1-hexadecanoyl-sn-glycero-3-phosphoethanolamine zwitterion is consumed under control of LYPLA1, PLA2G15.
1,2-dihexadecanoyl-sn-glycero-3-phosphocholine is consumed under control of PLA2G2D, PLA2G4B, PTDSS1.
1,2-dihexadecanoyl-sn-glycero-3-phosphoethanolamine zwitterion is consumed under control of PEMT, PISD, PLA2G2D, PLA2G4B, PTDSS2.
1,2-palmitoyl-sn-glycero-3-phospho-(1'-sn-glycerol) is consumed under control of CRLS1.
1,2-dihexadecanoyl-sn-glycerol-3-phosphate is consumed under control of CDS1, PLD2; PLPP1 [PMID 8498538].
Glycerylphosphorylethanolamine is used to produce ethanolamine, sn-glycerol 3-phosphate.
choline is used to produce acetylcholine [PMID 1339386, 10861222].
acetylcholine is used to produce choline [PMID 1517212, 1748670, 10861222, 11053835, 11283752, 18457821].
water is used to produce DG(16:0/16:0/0:0), phosphate(3-).
palmitoyl-CoA is used to produce 1,2-dihexadecanoyl-sn-glycerol-3-phosphate, 1-palmitoyl-sn-glycerol 3-phosphate, Coenzyme A.
1-palmitoyl-sn-glycerol 3-phosphate is used to produce 1,2-dihexadecanoyl-sn-glycerol-3-phosphate, Coenzyme A.
sn-glycerol 3-phosphate is used to produce 1-palmitoyl-sn-glycerol 3-phosphate, Coenzyme A, dihydroxyacetone phosphate, hydroquinone.
Each of dihydroxyacetone phosphate, NADH is used to produce NAD(+), sn-glycerol 3-phosphate.
CDP-choline is used to produce 1,2-dihexadecanoyl-sn-glycero-3-phosphocholine, DG(16:0/16:0/0:0), choline, sn-glycerol 3-phosphate.
1,4-benzoquinone is used to produce dihydroxyacetone phosphate, hydroquinone.
CDP-diacylglycerol is used to produce 1-(3-sn-phosphatidyl)-sn-glycerol 3-phosphate.
phosphocholine is used to produce CDP-choline, choline.
DG(16:0/16:0/0:0) is used to produce 1,2-dihexadecanoyl-sn-glycerol-3-phosphate.
1-(3-sn-phosphatidyl)-sn-glycerol 3-phosphate is used to produce 1,2-palmitoyl-sn-glycero-3-phospho-(1'-sn-glycerol).
1-hexadecanoyl-sn-glycero-3-phosphocholine is used to produce CDP-choline.
1,2-dihexadecanoyl-sn-glycero-3-phosphocholine is used to produce 1-hexadecanoyl-sn-glycero-3-phosphocholine, phosphatidyl-L-serine.
1-hexadecanoyl-sn-glycero-3-phosphoethanolamine zwitterion is used to produce Glycerylphosphorylethanolamine.
1,2-dihexadecanoyl-sn-glycero-3-phosphoethanolamine zwitterion is used to produce 1,2-dihexadecanoyl-sn-glycero-3-phosphocholine, 1-hexadecanoyl-sn-glycero-3-phosphoethanolamine zwitterion, phosphatidyl-L-serine.
1,2-palmitoyl-sn-glycero-3-phospho-(1'-sn-glycerol) is used to produce CDP-diacylglycerol, cardiolipin.
1,2-dihexadecanoyl-sn-glycerol-3-phosphate is used to produce 1,2-dihexadecanoyl-sn-glycero-3-phosphoethanolamine zwitterion, CDP-diacylglycerol, DG(16:0/16:0/0:0), phosphate(3-).
AGPAT1 controls production of 1,2-dihexadecanoyl-sn-glycerol-3-phosphate, Coenzyme A.
CDS1 controls production of CDP-diacylglycerol [PMID 9115637].
CHAT controls production of acetylcholine [PMID 1339386, 10861222].
CHKA controls production of choline.
CRLS1 controls production of CDP-diacylglycerol; cardiolipin [PMID 10799718, 16547353, 16678169].
DGKA controls production of 1,2-dihexadecanoyl-sn-glycerol-3-phosphate.
GDE1 controls production of choline, ethanolamine, sn-glycerol 3-phosphate.
GPAM controls production of 1-palmitoyl-sn-glycerol 3-phosphate, Coenzyme A.
GPD1 controls production of NAD(+), sn-glycerol 3-phosphate.
GPD2 controls production of dihydroxyacetone phosphate, hydroquinone.
Each of LYPLA1, PLA2G15 controls production of CDP-choline, Glycerylphosphorylethanolamine.
PCYT1A controls production of CDP-choline [PMID 9593753].
PEMT controls production of 1,2-dihexadecanoyl-sn-glycero-3-phosphocholine.
PGS1 controls production of 1-(3-sn-phosphatidyl)-sn-glycerol 3-phosphate.
PHOSPHO1 controls production of choline [PMID 15175005].
Each of PISD, PTDSS1, PTDSS2 controls production of phosphatidyl-L-serine.
Each of PLA2G2D, PLA2G4B controls production of 1-hexadecanoyl-sn-glycero-3-phosphocholine, 1-hexadecanoyl-sn-glycero-3-phosphoethanolamine zwitterion.
PLD2 controls production of 1,2-dihexadecanoyl-sn-glycero-3-phosphoethanolamine zwitterion.
PLPP1 controls production of DG(16:0/16:0/0:0), phosphate(3-).
PTPMT1 controls production of 1,2-palmitoyl-sn-glycero-3-phospho-(1'-sn-glycerol).
water reacts with 1,2-dihexadecanoyl-sn-glycerol-3-phosphate.
palmitoyl-CoA reacts with 1-palmitoyl-sn-glycerol 3-phosphate, sn-glycerol 3-phosphate.
sn-glycerol 3-phosphate reacts with 1,4-benzoquinone.
dihydroxyacetone phosphate reacts with NADH.

Genes (25): AGPAT1, CDIPT, CDS1, CHAT, CHKA, CRLS1, DGKA, GDE1, GPAM, GPD1, GPD2, LYPLA1, PCYT1A, PEMT, PGS1, PHOSPHO1, PISD, PLA2G15, PLA2G2D, PLA2G4B, PLD2, PLPP1, PTDSS1, PTDSS2, PTPMT1
Small molecules (28): 1,2-dihexadecanoyl-sn-glycero-3-phosphocholine; 1,2-dihexadecanoyl-sn-glycero-3-phosphoethanolamine zwitterion; 1,2-dihexadecanoyl-sn-glycerol-3-phosphate; 1,2-palmitoyl-sn-glycero-3-phospho-(1'-sn-glycerol); 1,4-benzoquinone; 1-(3-sn-phosphatidyl)-sn-glycerol 3-phosphate; 1-hexadecanoyl-sn-glycero-3-phosphocholine; 1-hexadecanoyl-sn-glycero-3-phosphoethanolamine zwitterion; 1-palmitoyl-sn-glycerol 3-phosphate; CDP-choline; CDP-diacylglycerol; Coenzyme A; DG(16:0/16:0/0:0); Glycerylphosphorylethanolamine; NAD(+); NADH; acetylcholine; cardiolipin; choline; dihydroxyacetone phosphate; ethanolamine; hydroquinone; palmitoyl-CoA; phosphate(3-); phosphatidyl-L-serine; phosphocholine; sn-glycerol 3-phosphate; water

Pathway: Phospholipid Biosynthesis